ST6GALNAC1 (Homo sapiens): relations recorded in KEGG
These relations were computed from reaction records, so a cited paper may support only one of the underlying steps.

ST6GALNAC1 catalyses a step that follows the step catalysed by ADPRM; ENTPD3.